Relations of Homo sapiens UTP4 in Comparative Toxicogenomics Database, through Pathway Commons
Gene-to-gene relations here were derived automatically, often by joining two papers through a shared chemical. They need not mean that one gene acts on the other.

UTP4 has its expression controlled by FGF2 [PMID 37664457].
UTP4 is affected by 17beta-estradiol [PMID 31614463]; 4-phenylbutyric acid [PMID 14583596]; N(alpha)-methyl-L-tryptophan [PMID 31054353]; all-trans-retinoic acid [PMID 33167477]; bisphenol A [PMID 21786754, 30903817, 37567409]; cyclosporin A [PMID 20106945, 25562108]; hydrogen peroxide [PMID 20044591]; ivermectin [PMID 32959892]; paracetamol [PMID 21420995, 33387578]; perfluorononanoic acid [PMID 32588087]; ribonucleotide; silicon dioxide [PMID 25895662]; urethane [PMID 28818685]; valproic acid [PMID 17292431, 25979313, 29154799].